VPS9D1 (Homo sapiens): relations recorded in HumanCyc
Pathway Commons derived these pairs by rule from the database's reactions. Any PMIDs belong to those reactions, and may not test the pair.

VPS9D1 catalyses a step that follows the step catalysed by AK1 [PMID 12110673]; AK2 [PMID 12110673]; AK3 [PMID 12110673]; AK4 [PMID 12110673]; AK5 [PMID 10215863, 12110673]; AK7 [PMID 12110673]; AK8 [PMID 12110673]; DNM1 [PMID 12110673]; DNM1L [PMID 12110673]; DNM2 [PMID 12110673]; DNM3 [PMID 12110673]; GUK1 [PMID 8663313, 12110673]; LHPP [PMID 12110673]; LSG1 [PMID 12110673]; MTG1 [PMID 12110673]; NADK [PMID 11594753, 12110673]; NAXD [PMID 12110673, 21994945]; NME1 [PMID 9924799, 12110673]; NME2 [PMID 9924799, 12110673]; NME2P1 [PMID 12110673]; NME3 [PMID 12110673]; NME4 [PMID 9098850, 12110673]; NME5 [PMID 12110673]; NME6 [PMID 12110673]; NME7 [PMID 12110673].
VPS9D1 catalyses a step that follows the step catalysed by NOCT [PMID 12110673, 31147539]; NTPCR [PMID 12110673, 17291528]; PPA1 [PMID 12110673]; PPA2 [PMID 12110673]; PRUNE1 [PMID 12110673].
VPS9D1 catalyses a step that precedes the step catalysed by ADCY1 [PMID 12110673]; ADCY10 [PMID 12110673]; ADCY2 [PMID 12110673]; ADCY3 [PMID 12110673]; ADCY4 [PMID 12110673]; ADCY5 [PMID 12110673]; ADCY6 [PMID 12110673]; ADCY7 [PMID 12110673]; ADCY8 [PMID 12110673]; ADCY9 [PMID 12110673]; CGAS [PMID 12110673, 30007416]; ENTPD1 [PMID 8529670, 8955160, 12110673]; ENTPD3 [PMID 12110673]; ENTPD8 [PMID 12110673]; NADK [PMID 11594753, 12110673]; NME1 [PMID 9924799, 12110673]; NME2 [PMID 9924799, 12110673]; NME2P1 [PMID 12110673]; NME3 [PMID 12110673]; NME4 [PMID 9098850, 12110673]; NME5 [PMID 12110673]; NME6 [PMID 12110673]; NME7 [PMID 12110673]; OAS1 [PMID 3753689, 12110673]; OAS2 [PMID 3350819, 12110673].
VPS9D1 catalyses a step that precedes the step catalysed by OAS3 [PMID 3350819, 9880533, 12110673].